Small-molecule inhibition of the parasite nicotinate mononucleotide adenylyltransferase (NMNAT)
Reconstruction and flux-balance analysis of the Plasmodium falciparum metabolic network. Germán Plata, et al. Mol Syst Biol. 2010;6:408-408. PMC2964117, F2

Small-molecule inhibition of the parasite nicotinate mononucleotide adenylyltransferase (NMNAT). (A) Schematic of the P. falciparum NAD(P) synthesis and recycling pathway determined from the genome sequence. Nicotinamide (NM) and nicotinic acid (NA) can be scavenged from the host. Compound 1_03 is an inhibitor targeting NMNAT. (B) Compound 1_03 causes growth arrest of intraerythrocytic P. falciparum. Cultures were resuspended in niacin-free medium containing 0 or 100 μM of compound 1_03 at early ring stage and observed for 66 h (see Materials and methods). Untreated parasites undergo normal development and reinvasion, whereas drug-treated parasites arrest at the trophozoite (‘troph') stage and do not reinvade. NM, nicotinamide; NA, nicotinic acid; NaMN, nicotinate mononucleotide; NaAD, nicotinate adenine dinucleotide; NAD(P)+, nicotinamide adenine dinucleotide (phosphate), reduced; NMase, nicotinamidase; NPRT, nicotinate phosphoribosyltransferase; NMNAT, nicotinate mononucleotide adenylyltransferase; NADS, NAD synthase; NADK, NAD kinase.

Text mining of the figure suggests these Homo sapiens genes: SAMD9L, NADK, CPD
